Curated chemical-gene interactions, Comparative Toxicogenomics Database
Organism: Cyprinus carpio

The compound results in increased expression of protein:
- G6PD (PMID 19632019)

The compound results in decreased activity of protein:
- GSR (PMID 19632019)

Compound: arsenic acid (MeSH C025657)
